Subunit: ISG15
Organism: Homo sapiens

Complexes listed under this subunit:
1. ISG15 x6 [PDB; PDB:7s6p]
2. UBE2L6, ISG15 x2, UBA7 [PDB; PDB:8se9, PDB:8sea, PDB:8oif, PDB:8seb, PDB:8sv8]